Organism: Arabidopsis thaliana
Source: miRTarBase

Repressed targets (3):
- CSD2, copper/zinc superoxide dismutase 2: Western blot (Functional MTI), PMID 18392778; Microarray, qRT-PCR, Western blot (Functional MTI), PMID 20128885; 5'RACE, Northern blot (Functional MTI (Weak)), PMID 20400846
- CSD1, copper/zinc superoxide dismutase 1: Western blot (Functional MTI), PMID 18392778; Microarray, qRT-PCR, Western blot (Functional MTI), PMID 20128885
- CCS, copper chaperone for SOD1: 5'RACE, Northern blot (Functional MTI (Weak)), PMID 20400846

microRNA: ath-miR398a-3p
